MNXR95012: 4-hydroxybenzoylCoA reducatse

Reaction: 4-hydroxybenzoyl-CoA (MNXM1104715) + Ferredoxin (reduced form 4:2) (MNXM145542) = benzoyl-CoA (MNXM1363941) + Ferredoxin (oxidized form 4:2) (MNXM145541) + H2O (WATER)
Not balanced or not checked.
Compounds:
- 4-hydroxybenzoyl-CoA (MNXM1104715; chebi:57356), C28H36N7O18P3S, charge -4, SMILES CC(C)(COP(=O)([O-])OP(=O)([O-])OC[C@H]1O[C@@H](N2C=NC3=C2N=CN=C3N)[C@H](O)[C@@H]1OP(=O)([O-])[O-])[C@@H](O)C(=O)NCCC(=O)NCCSC(=O)C1=CC=C(O)C=C1
- Ferredoxin (reduced form 4:2) (MNXM145542; biggM:fdxr_42)
- benzoyl-CoA (MNXM1363941; chebi:57369), C28H36N7O17P3S, charge -4, SMILES CC(C)(COP(=O)([O-])OP(=O)([O-])OC[C@H]1O[C@@H](N2C=NC3=C2N=CN=C3N)[C@H](O)[C@@H]1OP(=O)([O-])[O-])[C@@H](O)C(=O)NCCC(=O)NCCSC(=O)C1=CC=CC=C1
- Ferredoxin (oxidized form 4:2) (MNXM145541; biggM:fdxo_42)
- H2O (WATER; mnx:WATER), H2O, charge 0, SMILES [H]O[H]

The same reaction in each source database:
- BiGG 4HBZR (4-hydroxybenzoylCoA reducatse): H2O H2O + Benzoyl-CoA + Ferredoxin (oxidized form 4:2) = 6 H+ + 4 hydroxybenoyl CoA C28H36N7O18P3S + Ferredoxin (reduced form 4:2)
